Relations of Homo sapiens ERCC2 in PhosphoSitePlus, through Pathway Commons

ERCC2 has its phosphorylation controlled by NEK6 [PMID 35977011].